Text mining of the figure suggests these Homo sapiens genes: SNX27, VPS35, VPS29, FKBP15

Caption: A, Organization of SNX27 into its three major protein binding domains. B. Structure of retromer and WASH complexes that are involved in endosomal trafficking. The retromer is composed of a cargo selection trimer (CST composed of Vps 35, 29 and 26) and BAR dimers. The retromer is recruited to endosomes via PtdIns(3)P-binders such as the GTPase Rab7a, and sorting nexin-3 (SNX-3). CST interacts with the WASH complex via the C-tail of FAM21 that also binds to SNX27 and FKBP15 to mediate endosome to plasma membrane trafficking. C, The SNX27 interactome. PBM-containing cargo binds to the PDZ of SNX27; while the PX and FERM domains of SNX27 are involved in recruiting SNX27 to endosomes and to the WASH complex respectively. In addition, a domain in SNX27 between 66-76 binds to Vps26 of the retromer. Adapted from []. D. Domain organization of FKBP15. E. Schematic of GPCR trafficking in endosomes. Activation of membranous ß1-AR promotes their internalization into early endosomes (red arrows). The type-1 PBM of the ß1-AR (blue) binds to the PDZ of SNX27 (green). SNX27 directs PBM containing cargoes into tubules that utilize actin/retromer/WASH complexes (termed ASRT) for budding out of early endosomes. This mode of trafficking is mediated by the PBM “barcode” and is sufficient to guide most GPCR out of early endosomes. However, tubulation and budding of WT ß1-AR out of endosomes required a second “barcode”, which was phospho-Ser312. This reversible “barcode” was imprinted by the ß1-adrenergic receptosome and is recognized by endosomal sorting proteins, such as FKBP15. Upon verifying its two barcodes, the ß1-AR is sorted from early endosomes into rab11 containing recycling endosomes and then re-inserted into the plasma membrane (blue arrows). Inhibition of PKA or inactivation of either barcode leads to retention of these cargoes within the body of early endomes (orange rectangle), which eventually mature into late endosomes/lysosomes. ß1-AR constructs with recycling nonPDZ sequences (black cube) or with a Ser312 to aspartic acid mutation are sorted out of early endosomes in a retromer/WASH independent pathway (light green rectangle).
Paper: Barcoding of GPCR Trafficking and Signaling Through the Various Trafficking Roadmaps by Compartmentalized Signaling Networks. Suleiman W. Bahouth, et al. Cell Signal. ;36:42-55. PMC5512170, Fig. 3
Pathway figure: Barcoding of GPCR Trafficking and Signaling Through the Various Trafficking Roadmaps by Compartmentalized Signaling Networks
